Enzyme: alpha-santonin 1,2-reductase
EC 1.3.1.47
Class: Oxidoreductases > Acting on the CH-CH group of donors > With NAD+ or NADP+ as acceptor
Systematic name: 1,2-dihydrosantonin:NAD(P)+ 1,2-oxidoreductase

## Reaction
  1,2-dihydrosantonin + NAD(P)+ = alpha-santonin + NAD(P)H + H+

## Reactions in KEGG
  1,2-Dihydrosantonin + NAD+ <=> alpha-Santonin + NADH + H+ (R03882)
  1,2-Dihydrosantonin + NADP+ <=> alpha-Santonin + NADPH + H+ (R03883)

## Substrates
  1,2-dihydrosantonin; NAD+; NADP+

## Products
  alpha-santonin; NADH; NADPH; H+

## History
  EC 1.3.1.47 created 1990

## References
  Naik U and Mavuinkurve S. alpha-Santonin 1,2-reductase and its role in the formation of dihydrosantonin and lumisantonin by Pseudomonas cichorii S. Can J Microbiol 33:658-62 (1987) PMID:3690421
